heptacosane (cpd24985) in ModelSEED biochemistry

formula C27H56, charge 0, mass 380.0; SMILES CCCCCCCCCCCCCCCCCCCCCCCCCCC; InChIKey BJQWYEJQWHSSCJ-UHFFFAOYSA-N

Synonyms: n-heptacosane

MetaCyc CPD-7939

Formed in:
- H+ + octacosanal <=> CO + heptacosane (rxn28933)
Consumed in:
- heptacosane <=> 13-heptacosanol (rxn28939)
- heptacosane <=> 14-heptacosanol (rxn28940)